RHEA:88223: (5Z,8Z,11Z,14Z)-eicosatetraenoyl-CoA + O2 = (15S)-hydroperoxy-(5Z,8Z,11Z,13E)-eicosatetraenoyl-CoA

Left side:
- (5Z,8Z,11Z,14Z)-eicosatetraenoyl-CoA [arachidonoyl-CoA(4−)]: CHEBI:57368; formula C41H62N7O17P3S, charge -4; SMILES CCCCC/C=C\C/C=C\C/C=C\C/C=C\CCCC(=O)SCCNC(=O)CCNC(=O)[C@H](O)C(C)(C)COP(=O)([O-])OP(=O)([O-])OC[C@H]1O[C@@H](n2cnc3c(N)ncnc32)[C@H](O)[C@@H]1OP(=O)([O-])[O-]
- O2 [dioxygen]: CHEBI:15379; formula O2, charge 0; SMILES O=O
Right side:
- (15S)-hydroperoxy-(5Z,8Z,11Z,13E)-eicosatetraenoyl-CoA [15(S)-HPETE-CoA(4−)]: CHEBI:747801; formula C41H62N7O19P3S, charge -4
Status: approved, chemically balanced.

Literature: PMID:40683369
